Reaction: 24 FADH2 (MNXM1105762) [side 1] + 8 (4Z,7Z,10Z,13Z,16Z)-docosapentaenoyl-CoA (MNXM1106061) [side 2] + 16 NADPH (MNXM738702) [side 1] = 24 FAD (MNXM1364149) [side 1] + 11 R group 2 Coenzyme A homo sapiens (MNXM2278) [side 2] + 16 NADP(+) (MNXM5) [side 1]
Not balanced or not checked. Transport between compartments.
Compounds:
- FADH2 (MNXM1105762; chebi:58307), C27H33N9O15P2, charge -2, SMILES CC1=CC2=C(C=C1C)N(C[C@H](O)[C@H](O)[C@H](O)COP(=O)([O-])OP(=O)([O-])OC[C@H]1O[C@@H](N3C=NC4=C3N=CN=C4N)[C@H](O)[C@@H]1O)C1=C(N2)C(=O)NC(=O)N1
- (4Z,7Z,10Z,13Z,16Z)-docosapentaenoyl-CoA (MNXM1106061; chebi:76368), C43H64N7O17P3S, charge -4, SMILES CCCCC/C=C\C/C=C\C/C=C\C/C=C\C/C=C\CCC(=O)SCCNC(=O)CCNC(=O)[C@H](O)C(C)(C)COP(=O)([O-])OP(=O)([O-])OC[C@H]1O[C@@H](N2C=NC3=C2N=CN=C3N)[C@H](O)[C@@H]1OP(=O)([O-])[O-]
- NADPH (MNXM738702; chebi:57783), C21H26N7O17P3, charge -4, SMILES NC(=O)C1=CN([C@@H]2O[C@H](COP(=O)([O-])OP(=O)([O-])OC[C@H]3O[C@@H](N4C=NC5=C4N=CN=C5N)[C@H](OP(=O)([O-])[O-])[C@@H]3O)[C@@H](O)[C@H]2O)C=CC1
- FAD (MNXM1364149; chebi:57692), C27H33N9O15P2, charge 0, SMILES CC1=CC2=C(C=C1C)N(C[C@H](O)[C@H](O)[C@H](O)COP(=O)(O)OP(=O)(O)OC[C@H]1O[C@@H](N3C=NC4=C3N=CN=C4N)[C@H](O)[C@@H]1O)C1=NC(=O)NC(=O)C1=N2
- R group 2 Coenzyme A homo sapiens (MNXM2278; biggM:R2coa_hs), C22H31N7O17P3S*, charge -4, SMILES [*]C(=O)SCCNC(=O)CCNC(=O)[C@H](O)C(C)(C)COP(=O)([O-])OP(=O)([O-])OC[C@H]1O[C@@H](N2C=NC3=C2N=CN=C3N)[C@H](O)[C@@H]1OP(=O)([O-])[O-]
- NADP(+) (MNXM5; chebi:58349), C21H25N7O17P3, charge -3, SMILES NC(=O)C1=CC=C[N+]([C@@H]2O[C@H](COP(=O)([O-])OP(=O)([O-])OC[C@H]3O[C@@H](N4C=NC5=C4N=CN=C5N)[C@H](OP(=O)([O-])[O-])[C@@H]3O)[C@@H](O)[C@H]2O)=C1

The same reaction in each source database:
- BiGG: 3 Flavin adenine dinucleotide oxidized [mitochondrion] + 2 Nicotinamide adenine dinucleotide phosphate [mitochondrion] + 1.375 R group 2 Coenzyme A homo sapiens [cytosol] = 3 Flavin adenine dinucleotide reduced [mitochondrion] + 2 H+ [mitochondrion] + 2 Nicotinamide adenine dinucleotide phosphate - reduced [mitochondrion] + Docosa-4,7,10,13,16-pentaenoyl coenzyme A [cytosol]

Names: R group artificial flux

Source identifiers: BiGG ARTFR212
MetaNetX MNXR142641
